Causal activity model. Organism: Xenopus laevis.

1. activity of fermt2.L [PMID 33999995]
   is causally upstream of, negative effect (-) step 2 (receptor catabolic process) [PMID 33999995]
   is causally upstream of, positive effect (+) step 3 (fibroblast growth factor receptor signaling pathway) [PMID 33999995]
2. receptor catabolic process
   input: fgfr1.L [PMID 33999995]
   is causally upstream of, negative effect (-) step 3 (fibroblast growth factor receptor signaling pathway) [PMID 18480409]
3. fibroblast growth factor receptor signaling pathway
   positively regulates (+) neural crest cell delamination [PMID 33999995]

Gene products: fermt2.L, fgfr1.L

Model: Xenopus fermt2 stabilizes fgf receptor activity.